Organism: Homo sapiens
Source: HPA subcellular, location

Members (80):
ACTL9, ARL13B, ARL2, ATG16L1, B9D1, BBS9, C2CD3, C2CD6, C7orf33, CACNA1B, CACNA1G, CACNA1S, CAPN11, CCDC91, CDK5RAP2, CEP164, CFAP20, CLGN, CLPX, CYC1, DBNDD1, DCDC2, DCST1, DKKL1, DNAAF6, DNAH3, DNAL4, DYNC2LI1, EFHC1, FAF1, HADHB, HYDIN, IQCN, ITLN1, IZUMO3, IZUMO4, KIF4A, KIF4B, KIF5C, KLC1, KRT31, KRT33A, KRT33B, KRT34, LY6K, MAG, MAP1B, MAP4, MSGN1, MSH4
NDUFB11, NDUFS4, NSF, PGPEP1L, PSMD7, RAB11A, RPS27A, RSPH9, SORD, SPACA7, SPAG16, SPAG17, SPAG8, SPATA31A1, SPATA31A3, SPATA31A5, SPATA31A6, SPATA31A7, SPESP1, SPINK2, SPMAP2, SPMIP6, SSX2IP, TEKT3, TRIP13, UBA52, UBB, UBC, USH2A, VPS37A

Category: Equatorial segment